Pathway figure: Illustration on the possible underlying pharmacological mechanism of neurotrophic activity of SCH in cultured hippocampal neurons
Paper: 3β, 6β-dichloro-5-hydroxy-5α-cholestane facilitates neuronal development through modulating TrkA signaling regulated proteins in primary hippocampal neuron. Md. Abdul Hannan, et al. Sci Rep. 2019;9:18919. PMC6908615, F8
Possible Homo sapiens genes, matched automatically to the figure's text: PSMA6, PREB, STX1A, OXCT1, HNRNPH1

Caption: Illustration on the possible underlying pharmacological mechanism of neurotrophic activity of SCH in cultured hippocampal neurons. CREB activated upon stimulation of TrkA signaling pathway by SCH transcribes most of the differentially expressed proteins in the present proteomic study, indicating that SCH might show neurotrophic activity through this canonical pathway.
